Organism: Photobacterium profundum (strain SS9)

Sub-pathway: XMP from xanthine
Step 1 of 1: Xanthine-guanine phosphoribosyltransferase, gene gpt (PBPRA0836), UniProt Q6LTX6, EC 2.4.2.-, 2.4.2.22
  guanine + 5-phospho-alpha-D-ribose 1-diphosphate => GMP + diphosphate [RHEA:25424]
  xanthine + 5-phospho-alpha-D-ribose 1-diphosphate => XMP + diphosphate [RHEA:10800]
  hypoxanthine + 5-phospho-alpha-D-ribose 1-diphosphate => IMP + diphosphate [RHEA:17973]
  Cofactors: Mg(2+)
  Location: Cell inner membrane; Peripheral membrane protein
  Evidence for the pathway: by sequence model

Pathway: XMP biosynthesis via salvage pathway (purine metabolism) in Photobacterium profundum (strain SS9).
